TGFB signaling pathway mediates KLF17 expression
Krüppel-like factor 17, a novel tumor suppressor: its low expression is involved in cancer metastasis. Shan Zhou, et al. Tumour Biol. 2016 Feb;37(2):1505-1513. PMC4842221, F3

TGF-β signaling pathway mediates KLF17 expression. TGF-β enhances KLF17 expression through Smad3 as well KLF17 induces Smad3 to generate a positive feedback loop, regulates a panel of TGF-β/Smad3-dependent target genes by modulating Smad3-DNA complex formation, and finally decreases tumor progression though PI3K/AKT, MAPK, and Rho-like GTPase. TGF-β transforming growth factor β, PI3K phosphatidylinositol-3-kinase, MAPK mitogen-activated protein kinase

Candidate Homo sapiens genes, from OCR of the figure and alias matching: PIK3CD, MAPK9, MAPK13, TGFB2, TGFB3, AKT3, AKT1, AKT2, SMAD3, PIK3R6, MAPK12, MAPK14, PIK3CB, PIK3CG, PIK3R3, TGFB1, MAPK11, MAPK10, MAPK1, PIK3R5, PIK3R4, PIK3CA, MAPK3, MAPK8
